liver development enabled by mpi (D. rerio)
Organism: Danio rerio
Type: Gene Ontology causal activity model

Activities:
1. activity of mpi [mutant phenotype: PMID 31016744]
   is causally upstream of or within liver development [mutant phenotype: PMID 31016744]
Other statements:
- liver development
- molecular_function
- mpi

Gene products: mpi